Caption: PARP-1-dependent autophagy. The massive synthesis of PAR (PARylation) by the overactivation of PARP-1 leads to NAD+ and ATP depletion and significant increases in intracellular AMP, which remarkably activates autophagy through the interaction between the AMP-activated protein kinase (AMPK) and mammalian target of rapamycin (mTOR) signaling pathways. In addition, sirtuin 1 (SIRT1) may be the signal hub between PARP-1 and the mTOR signaling pathway.
Paper: PARP-1 Is a Potential Marker of Retinal Photooxidation and a Key Signal Regulator in Retinal Light Injury. Xun Li, et al. Oxid Med Cell Longev. 2022;2022:6881322. PMC9482536, F5
Pathway figure: PARP-1 Is a Potential Marker of Retinal Photooxidation and a Key Signal Regulator in Retinal Light Injury
